# Cervix
Organism: Homo sapiens
Source: UniProt tissue, tissue

Members (52):
ACP3, ADAMTS5, AHRR, AMIGO2, ANKHD1, CNFN, DDX54, DHX8, DMBT1, DSC3, DSG2, EPHB4, FANCD2, GPR15LG, GREB1L, KANK2, LCE1A, LCE1B, LCE1C, LCE1D, LCE1E, LCE1F, LCE2A, LCE2B, LCE2C, LCE2D, LCE3A, LCE3B, LCE3C, LCE3D, LCE3E, LCE4A, LCE5A, MUC2, MUCL3, PAIP2, PAIP2B, PDCD2L, PLA2G4D, PRAP1, PRR7, SAT2, SDIM1, SDR16C5, SFTA2, SLC30A10, SLC30A6, SLURP2, SOX13, TNFAIP8L2
TRMT9B, TTBK1